7-cyano-7-deazaguanine biosynthesis in Nitrosospira multiformis (strain ATCC 25196 / NCIMB 11849 / C 71)

Class: Purine metabolism

Member: 7-cyano-7-deazaguanine synthase, gene queC (Nmul_A2710), UniProt Q2Y5H4, EC 6.3.4.20
  7-carboxy-7-carbaguanine + NH4(+) + 2 ATP => 7-cyano-7-carbaguanine + 2 AMP + 2 diphosphate + 2 H(+) [RHEA:27982]
  7-carboxy-7-carbaguanine + ATP + H(+) => 7-carboxyadenylyl-7-carbaguanine + diphosphate [RHEA:85175]
  7-carboxyadenylyl-7-carbaguanine + NH4(+) => 7-amido-7-carbaguanine + AMP + 2 H(+) [RHEA:85179]
  7-amido-7-carbaguanine + ATP => 7-iminomethyladenylyl-7-carbaguanine + diphosphate [RHEA:85183]
  7-iminomethyladenylyl-7-carbaguanine => 7-cyano-7-carbaguanine + AMP + H(+) [RHEA:85187]
  Cofactors: Zn(2+)
  Evidence for the pathway: by sequence model
